Organism: Homo sapiens

Regulation collected from pathway and interaction resources:
E2F4 (Transcription factor E2F4) regulates transcription of [this gene product] [HTRIdb; PMID 17531812]
FOXP3 (Forkhead box protein P3) regulates transcription of [this gene product] [HTRIdb; PMID 20554955]
Small molecules without a cited paper, each acts on [this gene product]: 3385 [CancerDrugsDB]
Binding partners, no direction known: YWHAG [DOMINO, HPRD, SPIKE; PMID 15324660]

Intercellular roles and location: intracellular, tight junction

Target: PARD3B
Identifier: Q8TEW8
Protein name: Partitioning defective 3 homolog B